Curated chemical-gene interactions, Comparative Toxicogenomics Database
Organism: Homo sapiens

The compound results in decreased phosphorylation of protein:
- MAPK1, MAPK3 (PMID 34774977)

The compound results in increased secretion of protein:
- HEXB (PMID 34774977)

Effects on cell and tissue processes:
- the compound results in increased histamine secretion, in Mast Cells, Cell Line (PMID 34774977)

Compound: ioversol (MeSH C054871)
